hsa-miR-26a-5p
Type: microRNA
Organism: Homo sapiens
Identifier: URS000019B0F7_9606

Targets:
hsa-miR-26a-5p (microRNA) destabilizes SLC7A11 by post transcriptional regulation. PMID 37776596
hsa-miR-26a-5p (microRNA) represses the expression of WNT5A by post transcriptional regulation. PMID 24972966